Caption: Simplified presentation of 13C labeling patterns of metabolites after injection of [1,2-13C]glucose. (A) Overview of the principal metabolic pathways investigated in this study. (B) Labeling patterns in lactate, alanine, aspartate, glutamate, glutamine, and GABA after metabolism of [1,2-13C]glucose. Circles symbolize the carbon backbone of the molecules. Red crosses mark the position of the label resulting from glycolysis, followed by conversion to acetyl CoA by PDH where applicable. A purple cross indicates that the pyruvate (resulting from glycolytic metabolism) has instead undergone pyruvate carboxylation before being converted to the metabolite in question. Green circles mark labeling from the PPP, also followed by conversion to acetyl CoA by PDH where applicable. A blue oval indicates that the pyruvate (resulting from metabolism in the PPP) has instead entered the TCA cycle via PC. After PC, the metabolite can undergo backflux from oxaloacetate to succinate. If the glucose has been metabolized via PPP before being converted to pyruvate and subjected to pyruvate carboxylation, then this will lead to distinct labeling patterns. These are marked as ‘BF' in the figure. For simplicity, only condensation of oxaloacetate with unlabeled acetyl CoA is shown for the second turn. BF, backflux; GS, glutamine synthetase; P, phosphate; PAG, phosphate activated glutaminase; PC, pyruvate carboxylase; PDH, pyruvate dehydrogenase; PPP, pentose phosphate pathway.
Paper: The pentose phosphate pathway and pyruvate carboxylation after neonatal hypoxic-ischemic brain injury. Eva MF Brekke, et al. J Cereb Blood Flow Metab. 2014 Apr;34(4):724-734. PMC3982102, Figure 1
Pathway figure: The pentose phosphate pathway and pyruvate carboxylation after neonatal hypoxic-ischemic brain injury.
